SUCLG1 (Homo sapiens): relations recorded in PathBank
These relations were computed from reaction records, so a cited paper may support only one of the underlying steps.

SUCLG1 catalyses a step that follows the step catalysed by ACAA2 [PMID 7649996, 7775433, 7923814, 9469587, 9568246, 9765291 and 8 more]; ACAT1 [PMID 676035, 9765291, 13783048]; ACAT2; GCAT [PMID 2263504, 9765291, 10712613, 13783048]; GLYAT [PMID 657530, 3707752, 9765291, 10079066, 10903396, 11406611 and 1 more]; HADHA; HADHB [PMID 7649996, 7775433, 7923814, 9469587, 9568246, 9765291 and 8 more]; HMGCS2 [PMID 7893153, 9765291, 13783048]; OXCT1 [PMID 9765291, 10964512, 11756565].
SUCLG1 catalyses a step that precedes the step catalysed by ACAA2 [PMID 7649996, 7775433, 7923814, 9469587, 9568246, 9765291 and 10 more]; ACADSB; ACAT1 [PMID 676035, 3709573, 9765290, 9765291, 10727444, 13181903 and 6 more]; ACAT2; ACSM1 [PMID 3297476, 9765290, 9765291, 10434065, 10727444, 11470804 and 7 more]; ACSM2B [PMID 3705620, 5862532, 9765290, 9765291, 10434065, 10727444 and 7 more]; ACSS1 [PMID 4326157, 9765290, 9765291, 10727444, 11150295, 13181903 and 7 more]; ACSS2; ACSS3 [PMID 9765290, 9765291, 10727444, 13181903, 15234968, 15877282 and 4 more]; ALDH6A1 [PMID 1527093, 6418146, 9765290, 9765291, 10727444, 10947204 and 6 more]; BCKDHA [PMID 1429740, 2188967, 2914958, 7918575, 9765290, 9765291 and 10 more]; BCKDHB [PMID 1429740, 2188967, 2699399, 2914958, 7918575, 9665099 and 12 more]; DBT [PMID 1429740, 2188967, 2914958, 7918575, 9765290, 9765291 and 10 more]; HADHA [PMID 1550553, 9765290, 9765291, 10727444, 13181903, 15234968 and 3 more]; HADHB [PMID 1550553, 7649996, 7775433, 7923814, 9469587, 9568246 and 18 more]; OXCT1 [PMID 9765291, 10964512, 11756565].